RHEA:67188: an N-all-trans-retinylidenephosphatidylethanolamine(out) + ATP + H2O = an N-all-trans-retinylidenephosphatidylethanolamine(in) + ADP + phosphate + H(+)

Left side:
- an N-all-trans-retinylidenephosphatidylethanolamine [N-all-trans-retinylidenephosphatidylethanolamine(1−)] (outside): CHEBI:167884; formula C27H37NO8PR2, charge -1; SMILES *C(=O)OC[C@H](COP(=O)([O-])OCC/N=C/C=C(C)/C=C/C=C(C)/C=C/C1=C(C)CCCC1(C)C)OC(*)=O
- ATP [ATP(4−)]: CHEBI:30616; formula C10H12N5O13P3, charge -4; SMILES Nc1ncnc2c1ncn2[C@@H]1O[C@H](COP(=O)([O-])OP(=O)([O-])OP(=O)([O-])[O-])[C@@H](O)[C@H]1O
- H2O [water]: CHEBI:15377; formula H2O, charge 0; SMILES O
Right side:
- an N-all-trans-retinylidenephosphatidylethanolamine [N-all-trans-retinylidenephosphatidylethanolamine(1−)] (inside): CHEBI:167884; formula C27H37NO8PR2, charge -1; SMILES *C(=O)OC[C@H](COP(=O)([O-])OCC/N=C/C=C(C)/C=C/C=C(C)/C=C/C1=C(C)CCCC1(C)C)OC(*)=O
- ADP [ADP(3−)]: CHEBI:456216; formula C10H12N5O10P2, charge -3; SMILES Nc1ncnc2c1ncn2[C@@H]1O[C@H](COP(=O)([O-])OP(=O)([O-])[O-])[C@@H](O)[C@H]1O
- phosphate [hydrogenphosphate]: CHEBI:43474; formula HO4P, charge -2; SMILES O=P([O-])([O-])O
- H(+) [hydron]: CHEBI:15378; formula H, charge 1; SMILES [H+]
Reaction SMILES (left to right): *C(=O)OC[C@H](COP(=O)([O-])OCC/N=C/C=C(C)/C=C/C=C(C)/C=C/C1=C(C)CCCC1(C)C)OC(*)=O.NC1=NC=NC2=C1N=CN2[C@@H]1O[C@H](COP(=O)([O-])OP(=O)([O-])OP(=O)([O-])[O-])[C@@H](O)[C@H]1O.[H]O[H]>>*C(=O)OC[C@H](COP(=O)([O-])OCC/N=C/C=C(C)/C=C/C=C(C)/C=C/C1=C(C)CCCC1(C)C)OC(*)=O.NC1=NC=NC2=C1N=CN2[C@@H]1O[C@H](COP(=O)([O-])OP(=O)([O-])[O-])[C@@H](O)[C@H]1O.O=P([O-])([O-])O.[H+]
Status: approved, transport across a membrane, chemically balanced.
Gene Ontology function: GO:0140347 N-retinylidene-phosphatidylethanolamine flippase activity

Enzymes curated in Swiss-Prot (3 proteins, 3 organisms):
- Bos taurus (Bovine): ABCA4, Retinal-specific phospholipid-transporting ATPase ABCA4 (F1MWM0; physiological direction left-to-right; experimental; PMID:22735453, PMID:24707049)
- Homo sapiens (Human): ABCA4, Retinal-specific phospholipid-transporting ATPase ABCA4 (P78363; physiological direction left-to-right; experimental; PMID:22735453)
- Mus musculus (Mouse): Abca4, Retinal-specific phospholipid-transporting ATPase ABCA4 (O35600; physiological direction left-to-right; experimental; PMID:10412977, PMID:10852960, PMID:22735453)

Literature: PMID:22735453, PMID:24707049
